Organism: Staphylococcus aureus (strain MW2)

Member: 1,4-dihydroxy-2-naphthoyl-CoA synthase, gene menB (MW0929), UniProt Q8NXA0, EC 4.1.3.36
  2-succinylbenzoyl-CoA + H(+) = 1,4-dihydroxy-2-naphthoyl-CoA + H2O [RHEA:26562]
  Cofactors: hydrogencarbonate
  Evidence for the pathway: by sequence model
Member: 2-succinyl-5-enolpyruvyl-6-hydroxy-3-cyclohexene-1-carboxylate synthase, gene menD (MW0927), UniProt Q8NXA2, EC 2.2.1.9
  isochorismate + 2-oxoglutarate + H(+) = 5-enolpyruvoyl-6-hydroxy-2-succinyl-cyclohex-3-ene-1-carboxylate + CO2 [RHEA:25593]
  Cofactors: Mg(2+), Mn(2+), thiamine diphosphate
  Evidence for the pathway: by sequence model
Member: 2-succinylbenzoate--CoA ligase, gene menE (MW1735), UniProt Q8NVZ4, EC 6.2.1.26
  2-succinylbenzoate + ATP + CoA = 2-succinylbenzoyl-CoA + AMP + diphosphate [RHEA:17009]
  Function: Converts 2-succinylbenzoate (OSB) to 2-succinylbenzoyl-CoA (OSB-CoA).
  Evidence for the pathway: by sequence model

Sub-pathway: menaquinol from 1,4-dihydroxy-2-naphthoate
Step 2 of 2: Demethylmenaquinone methyltransferase, gene menG (MW1360), UniProt P67063, EC 2.1.1.163
  a 2-demethylmenaquinol + S-adenosyl-L-methionine = a menaquinol + S-adenosyl-L-homocysteine + H(+) [RHEA:42640]
  Evidence for the pathway: by sequence model

Pathway: menaquinone biosynthesis (quinol/quinone metabolism) in Staphylococcus aureus (strain MW2).
